One subsystem of iNF517, a genome-scale metabolic model of Lactococcus lactis subsp. cremoris MG1363: 3 reactions and 4 genes.

- D-Erythrose 4-phosphate + H2O + Phosphoenolpyruvate => 2-Dehydro-3-deoxy-D-arabino-heptonate 7-phosphate + Phosphate in the cytosol. 3-deoxy-D-arabino-heptulosonate 7-phosphate synthetase (EC 2.5.1.54), encoded by LLMG_RS00665 or LLMG_RS06200.
- 3-Dehydroquinate <=> 3-Dehydroshikimate + H2O in the cytosol. 3-dehydroquinate dehydratase, irreversible (EC 4.2.1.10), encoded by LLMG_RS04035.
- 3-Dehydroshikimate + H+ + NADPH <=> NADP+ + Shikimate in the cytosol. Shikimate dehydrogenase (EC 1.1.1.25, 1.1.1.282), encoded by LLMG_RS09705.

Subsystem: Tyrosine Tryptophan and Phenylalanine Metabolism